Glucolesquerellin (cpd17439) in ModelSEED biochemistry

formula C14H26NO9S3, charge -1; SMILES CSCCCCCC/C(=N/OS(=O)(=O)[O-])S[C@@H]1O[C@H](CO)[C@@H](O)[C@H](O)[C@H]1O; InChIKey ZAKICGFSIJSCSF-RFEZBLSLSA-M

Synonyms: 6-(methylsulfanyl)hexyl-glucosinolate; 6-(methylthio)hexyl-glucosinolate; 6-Methylthiohexyl glucosinolate; 6-methylthiohexylglucosinolate

KEGG C17250; MetaCyc CPDQT-420

Formed in:
- 3-phosphoadenylylsulfate + 6-methylthiohexyldesulfoglucosinolate <=> Adenosine 3-5-bisphosphate + H+ + Glucolesquerellin (rxn27057, EC 2.8.2.-)
Consumed in:
- Glucolesquerellin <=> 6-methylsulfinylhexyl glucosinolate (rxn27062)
- NADPH + O2 + H+ + Glucolesquerellin => H2O + NADP + 6-methylsulfinylhexyl glucosinolate (rxn41495, EC 1.14.13.237)